Relations of Homo sapiens SEC61A1 in Comparative Toxicogenomics Database, through Pathway Commons
This database curates links between chemicals and genes. Its gene-to-gene pairs are inferred by rule, often only because both genes are linked to the same chemical, so the cited papers may not show a direct effect.

SEC61A1 has its expression controlled by NOG [PMID 27188386].
SEC61A1 is affected by 17beta-estradiol [PMID 19167446]; 17beta-hydroxy-5alpha-androstan-3-one [PMID 29581250]; 2-methylcholine [PMID 21179406]; Arsenic [PMID 25304211]; Bisphenol B [PMID 34186270]; CGP 52608 [PMID 28238834]; Cuprizon [PMID 34122009]; Delta(9)-tetrahydrocannabinol [PMID 18454173]; Lactic Acid [PMID 30851411]; N(alpha)-methyl-L-tryptophan [PMID 31054353]; Zinc deficiency [PMID 22171008]; bisphenol A [PMID 21786754, 25181051, 30903817]; bisphenol F [PMID 34186270]; cadmium atom [PMID 35301059]; carbamazepine [PMID 25979313]; cisplatin [PMID 27392435, 27594783]; copper(II) sulfate [PMID 19549813]; coumarin [PMID 35688186]; coumestrol [PMID 19167446]; cyclosporin A [PMID 19770486, 20106945, 21632981, 25270620, 25562108, 27989131]; diethylstilbestrol [PMID 36621641]; dorsomorphin [PMID 27188386]; doxorubicin [PMID 29803840]; ethyl methanesulfonate [PMID 23649840]; formaldehyde [PMID 23649840].
SEC61A1 is affected by genistein [PMID 16705744]; haloperidol [PMID 34122009]; ivermectin [PMID 32959892]; methyl methanesulfonate [PMID 23649840]; methylmercury chloride [PMID 28001369]; nickel atom [PMID 24768652, 25583101]; paracetamol [PMID 22230336, 29067470]; phenylmercury acetate [PMID 26272509, 27188386]; ribonucleotide; sunitinib [PMID 31533062]; testosterone enanthate [PMID 17440010]; thapsigargin [PMID 22378314]; tunicamycin [PMID 22378314, 29453283]; valproic acid [PMID 23179753, 29154799].
SEC61A1 is in a complex with HSPA5; RORA.